MNXR145993: Phosphatidylglycerol synthase (n-C18:0)

Reaction: CMP + Phosphatidylglycerophosphate dioctadecanoyl = 1,2-dioctadecanoyl-sn-glycero-3-cytidine 5'-diphosphate + sn-glycerol 3-phosphate
Not balanced or not checked.
EC numbers: 2.7.8.5 (CDP-diacylglycerol--glycerol-3-phosphate 1-phosphatidyltransferase)

The same reaction in each source database:
- ModelSEED rxn09113 (Phosphatidylglycerol synthase (n-C18:0); PGSA180): Glycerol-3-phosphate + CDP-1,2-dioctadecanoylglycerol = CMP + Phosphatidylglycerophosphate dioctadecanoyl
